# colleterpenol synthase
EC 4.2.3.213
Class: Lyases > Carbon-oxygen lyases > Acting on phosphates
Systematic name: pentaprenyl-diphosphate diphosphate-lyase [cyclizing, colleterpenol-forming]
Also called: CgCS

Reaction:
* all-trans-hexaprenyl diphosphate + H2O = colleterpenol + diphosphate

Reactions in KEGG:
* all-trans-Hexaprenyl diphosphate + H2O <=> Colleterpenol + Diphosphate (R13228)

Substrates:
* all-trans-hexaprenyl diphosphate; H2O

Products:
* colleterpenol; diphosphate

Comment:
* Isolated from Colletotrichum gloeosporioides, a pathogenic fungus that causes bitter rot in variety of crops.

History:
* EC 4.2.3.213 created 2023

References:
* Tao H et al. Discovery of non-squalene triterpenes. Nature 606:414-419 (2022) PMID:35650436
